Caption: Deep learning image processing pathway of water droplets straddling moisture sensor electrodes including the choice of droplets with the area that represents 65% of the rectangular boundary box area followed by bridging classification and final distribution and area estimation. Rectangular height and width: HR and WR. Oval height and width: HO and WO.
Paper: Quantitative Correlation of Droplets on Galvanic-Coupled Arrays with Response Current by Image Processing. Moataz Mekawy, et al. ACS Omega. 2021 Nov 16;6(45):30818-30825. PMC8600636, F3
Pathway figure: Quantitative Correlation of Droplets on Galvanic-Coupled Arrays with Response Current by Image Processing
